UDP-alpha-D-galacturonate biosynthesis I (from UDP-D-glucuronate) (MetaCyc pathway; reactions matched in BKMS-react)

- UDP-glucuronate 4-epimerase (EC 5.1.3.6) [Arabidopsis thaliana GAE1, GAE2, GAE3, GAE4, GAE5, GAE6]: UDP-glucuronate = UDP-D-galacturonate
   note: natural substrates
   ids: KEGG R01385; MetaCyc UDP-GLUCURONATE-4-EPIMERASE-RXN; SABIO-RK 1585; BRENDA BR200
Gene names in square brackets are Swiss-Prot proteins with that EC number.